3-phenylpropionylglycine
Rattus norvegicus, Comparative Toxicogenomics Database, MeSH C057466

Effects on cell and tissue processes:
- [paclobutrazol affects amino acid metabolic process] which results in increased abundance of 3-phenylpropionylglycine, in Serum (PMID 35298131)
